Clustering-based subsystems

ModelSEED model template for Gram-positive bacteria, version 7. Each reaction is followed by the functional roles that bring it into a model.

H2O + Methanamine => NH3 + Formaldehyde + 2 H+ (rxn00431; conditional)
  requires: Methylamine dehydrogenase heavy chain precursor (EC 1.4.99.3) OR Methylamine dehydrogenase light chain precursor (EC 1.4.99.3)
Pyrroloquinoline-quinone + Methanol => Formaldehyde + PQQH2 (rxn00847; conditional)
  requires: Methanol dehydrogenase large subunit protein (EC 1.1.99.8)
Acetyl-CoA + Maltose => CoA + Acetyl-maltose (rxn01133; conditional)
  requires: Maltose O-acetyltransferase (EC 2.3.1.79)
H+ + Tartrate => CO2 + Glycerate (rxn01285; conditional)
  requires: 4-oxalocrotonate decarboxylase (EC 4.1.1.77)
Isopentenyldiphosphate + Farnesyldiphosphate => PPi + H+ + trans,trans,cis-Geranylgeranyl diphosphate (rxn03843; conditional)
  requires: Undecaprenyl diphosphate synthase (EC 2.5.1.31)
4-methyl-3-hydroxy-hexanoyl-ACP <=> H2O + 4-methyl-trans-hex-2-enoyl-ACP (rxn05361; conditional)
  requires: (3R)-hydroxymyristoyl-[acyl carrier protein] dehydratase (EC 4.2.1.-) OR 3-hydroxyacyl-[acyl-carrier-protein] dehydratase, FabA form (EC 4.2.1.59) OR 3-hydroxyacyl-[acyl-carrier-protein] dehydratase, FabZ form (EC 4.2.1.59)
6-methyl-3-hydroxy-octanoyl-ACP <=> H2O + 6-methyl-trans-oct-2-enoyl-ACP (rxn05365; conditional)
  requires: (3R)-hydroxymyristoyl-[acyl carrier protein] dehydratase (EC 4.2.1.-) OR 3-hydroxyacyl-[acyl-carrier-protein] dehydratase, FabA form (EC 4.2.1.59)
8-methyl-3-hydroxy-decanoyl-ACP <=> H2O + 8-methyl-trans-dec-2-enoyl-ACP (rxn05369; conditional)
  requires: (3R)-hydroxymyristoyl-[acyl carrier protein] dehydratase (EC 4.2.1.-) OR 3-hydroxyacyl-[acyl-carrier-protein] dehydratase, FabA form (EC 4.2.1.59)
10-methyl-3-hydroxy-dodecanoyl-ACP <=> H2O + 10-methyl-trans-dodec-2-enoyl-ACP (rxn05373; conditional)
  requires: (3R)-hydroxymyristoyl-[acyl carrier protein] dehydratase (EC 4.2.1.-) OR 3-hydroxyacyl-[acyl-carrier-protein] dehydratase, FabA form (EC 4.2.1.59) OR 3-hydroxyacyl-[acyl-carrier-protein] dehydratase, FabZ form (EC 4.2.1.59)
12-methyl-3-hydroxy-tetra-decanoyl-ACP <=> H2O + 12-methyl-trans-tetra-dec-2-enoyl-ACP (rxn05377; conditional)
  requires: (3R)-hydroxymyristoyl-[acyl carrier protein] dehydratase (EC 4.2.1.-) OR 3-hydroxyacyl-[acyl-carrier-protein] dehydratase, FabA form (EC 4.2.1.59)
14-methyl-3-hydroxy-hexa-decanoyl-ACP <=> H2O + 14-methyl-trans-hexa-dec-2-enoyl-ACP (rxn05381; conditional)
  requires: (3R)-hydroxymyristoyl-[acyl carrier protein] dehydratase (EC 4.2.1.-) OR 3-hydroxyacyl-[acyl-carrier-protein] dehydratase, FabA form (EC 4.2.1.59) OR 3-hydroxyacyl-[acyl-carrier-protein] dehydratase, FabZ form (EC 4.2.1.59)
5-methyl-3-hydroxy-hexanoyl-ACP <=> H2O + 5-methyl-trans-hex-2-enoyl-ACP (rxn05386; conditional)
  requires: (3R)-hydroxymyristoyl-[acyl carrier protein] dehydratase (EC 4.2.1.-) OR 3-hydroxyacyl-[acyl-carrier-protein] dehydratase, FabA form (EC 4.2.1.59) OR 3-hydroxyacyl-[acyl-carrier-protein] dehydratase, FabZ form (EC 4.2.1.59)
7-methyl-3-hydroxy-octanoyl-ACP <=> H2O + 7-methyl-trans-oct-2-enoyl-ACP (rxn05390; conditional)
  requires: (3R)-hydroxymyristoyl-[acyl carrier protein] dehydratase (EC 4.2.1.-) OR 3-hydroxyacyl-[acyl-carrier-protein] dehydratase, FabA form (EC 4.2.1.59) OR 3-hydroxyacyl-[acyl-carrier-protein] dehydratase, FabZ form (EC 4.2.1.59)
9-methyl-3-hydroxy-decanoyl-ACP <=> H2O + 9-methyl-trans-dec-2-enoyl-ACP (rxn05394; conditional)
  requires: (3R)-hydroxymyristoyl-[acyl carrier protein] dehydratase (EC 4.2.1.-) OR 3-hydroxyacyl-[acyl-carrier-protein] dehydratase, FabA form (EC 4.2.1.59)
11-methyl-3-hydroxy-dodecanoyl-ACP <=> H2O + 11-methyl-trans-dodec-2-enoyl-ACP (rxn05398; conditional)
  requires: (3R)-hydroxymyristoyl-[acyl carrier protein] dehydratase (EC 4.2.1.-) OR 3-hydroxyacyl-[acyl-carrier-protein] dehydratase, FabA form (EC 4.2.1.59) OR 3-hydroxyacyl-[acyl-carrier-protein] dehydratase, FabZ form (EC 4.2.1.59)
13-methyl-3-hydroxy-tetra-decanoyl-ACP <=> H2O + 13-methyl-trans-tetra-dec-2-enoyl-ACP (rxn05402; conditional)
  requires: (3R)-hydroxymyristoyl-[acyl carrier protein] dehydratase (EC 4.2.1.-) OR 3-hydroxyacyl-[acyl-carrier-protein] dehydratase, FabA form (EC 4.2.1.59)
15-methyl-3-hydroxy-hexa-decanoyl-ACP <=> H2O + 15-methyl-trans-hexa-dec-2-enoyl-ACP (rxn05406; conditional)
  requires: (3R)-hydroxymyristoyl-[acyl carrier protein] dehydratase (EC 4.2.1.-) OR 3-hydroxyacyl-[acyl-carrier-protein] dehydratase, FabA form (EC 4.2.1.59) OR 3-hydroxyacyl-[acyl-carrier-protein] dehydratase, FabZ form (EC 4.2.1.59)
4-methyl-3-hydroxy-pentanoyl-ACP <=> H2O + 4-methyl-trans-pent-2-enoyl-ACP (rxn05411; conditional)
  requires: (3R)-hydroxymyristoyl-[acyl carrier protein] dehydratase (EC 4.2.1.-)
6-methyl-3-hydroxy-heptanoyl-ACP <=> H2O + 6-methyl-trans-hept-2-enoyl-ACP (rxn05415; conditional)
  requires: (3R)-hydroxymyristoyl-[acyl carrier protein] dehydratase (EC 4.2.1.-)
8-methyl-3-hydroxy-nonanoyl-ACP <=> H2O + 8-methyl-trans-non-2-enoyl-ACP (rxn05419; conditional)
  requires: (3R)-hydroxymyristoyl-[acyl carrier protein] dehydratase (EC 4.2.1.-)
10-methyl-3-hydroxy-undecanoyl-ACP <=> H2O + 10-methyl-trans-undec-2-enoyl-ACP (rxn05423; conditional)
  requires: (3R)-hydroxymyristoyl-[acyl carrier protein] dehydratase (EC 4.2.1.-)
12-methyl-3-hydroxy-tridecanoyl-ACP <=> H2O + 12-methyl-trans-tridec-2-enoyl-ACP (rxn05427; conditional)
  requires: (3R)-hydroxymyristoyl-[acyl carrier protein] dehydratase (EC 4.2.1.-)
14-methyl-3-hydroxy-pentadecanoyl-ACP <=> H2O + 14-methyl-trans-pentadec-2-enoyl-ACP (rxn05431; conditional)
  requires: (3R)-hydroxymyristoyl-[acyl carrier protein] dehydratase (EC 4.2.1.-)
3-Hydroxyoctodecanoyl-ACP <=> H2O + trans-Octodec-2-enoyl-ACP (rxn05462; conditional)
  requires: (3R)-hydroxymyristoyl-[acyl carrier protein] dehydratase (EC 4.2.1.-) OR (3-hydroxyacyl-[acyl-carrier-protein] dehydratase, FabZ form (EC 4.2.1.59) AND (3R)-hydroxymyristoyl-(acyl-carrier-protein) dehydratase)
Glycine [extracellular] + H+ [extracellular] <=> Glycine [cytosol] + H+ [cytosol] (rxn05582; conditional)
  requires: Choline-glycine betaine transporter OR D-serine/D-alanine/glycine transporter OR D-alanine glycine permease DagA OR Putative alanine/glycine transport protein
Succinate [extracellular] + H+ [extracellular] <=> Succinate [cytosol] + H+ [cytosol] (rxn05654; conditional)
  requires: TRAP-type C4-dicarboxylate transport system, periplasmic component OR Anaerobic C4-dicarboxylate transporter DcuB OR C4-dicarboxylate transport protein OR C4-dicarboxylate transporter DcuC (TC 2.A.61.1.1) OR Anaerobic C4-dicarboxylate transporter DcuA OR Succinate-acetate/proton symporter SatP OR Na+/H+-dicarboxylate symporter
H2O + FAD + H+ + D-Alanine <=> NH3 + Pyruvate + FADH2 (rxn08291; conditional)
  requires: D-amino acid dehydrogenase small subunit (EC 1.4.99.1)
H2O + Glycerophosphoglycerol => H+ + Glycerol-3-phosphate + Glycerol (rxn08669; conditional)
  requires: Glycerophosphoryl diester phosphodiesterase (EC 3.1.4.46) OR Glycerophosphoryl diester phosphodiesterase, periplasmic (EC 3.1.4.46)
Glycerol-3-phosphate + Dodecanoyl-ACP => ACP + 1-dodecanoyl-sn-glycerol 3-phosphate (rxn08546; conditional)
  requires: Phosphate:acyl-ACP acyltransferase PlsX OR (Acyl carrier protein AND Glycerol-3-phosphate acyltransferase (EC 2.3.1.15) AND Acyl-phosphate:glycerol-3-phosphate O-acyltransferase PlsY)
H+ [cytosol] + 2 Cytochrome c3+ [cytosol] + mql7 [cytosol] <=> 3 H+ [extracellular] + 2 Cytochrome c2+ [cytosol] + Menaquinone 7 [cytosol] (rxn10044; conditional)
  requires: Menaquinone-cytochrome c reductase, cytochrome B subunit AND Menaquinone-cytochrome C reductase iron-sulfur subunit AND Menaquinone-cytochrome C oxidoreductase, cytochrome C subunit
Undecaprenyl-diphospho-N-acetylmuramoyl--N-acetylglucosamine-L-ala-D-glu-meso-2-6-diaminopimeloyl-D-ala-D-ala + Peptidoglycan polymer (n-1 subunits) <=> Bactoprenyl diphosphate + Peptidoglycan polymer (n subunits) (rxn10199; conditional)
  requires: Multimodular transpeptidase-transglycosylase (EC 2.4.1.129) (EC 3.4.-.-)
2 Farnesyldiphosphate => 2 PPi + 2 H+ + Dehydrosqualene (rxn11684; conditional)
  requires: Dehydrosqualene synthase (EC 2.5.1.-)
O2 + 2-Octaprenyl-6-methoxyphenol => H2O + 2-Octaprenyl-6-methoxy-1,4-benzoquinone (rxn12224; conditional)
  requires: 2-octaprenyl-6-methoxyphenol hydroxylase (EC 1.14.13.-) OR Ubiquinone biosynthesis monooxgenase COQ6 (EC 1.14.13.-)
H2O [cytosol] + ATP [cytosol] + Putrescine [extracellular] => ADP [cytosol] + Phosphate [cytosol] + H+ [cytosol] + Putrescine [cytosol] (rxn05163; conditional)
  requires: Putrescine transport ATP-binding protein PotA (TC 3.A.1.11.1) AND Spermidine Putrescine ABC transporter permease component PotB (TC 3.A.1.11.1) AND Spermidine Putrescine ABC transporter permease component potC (TC_3.A.1.11.1) AND Putrescine transport ATP-binding protein potG (TC 3.A.1.11.2) AND Putrescine transport system permease protein potH (TC 3.A.1.11.2) AND Putrescine transport system permease protein potI (TC 3.A.1.11.2) AND ABC transporter, periplasmic spermidine putrescine-binding protein PotD (TC 3.A.1.11.1) AND Spermidine/putrescine import ABC transporter substrate-binding protein PotD (TC 3.A.1.11.1) AND Spermidine/putrescine import ABC transporter permease protein PotC (TC 3.A.1.11.1) AND Spermidine/putrescine import ABC transporter ATP-binding protein PotA (TC 3.A.1.11.1) AND Putrescine ABC transporter putrescine-binding protein PotF (TC 3.A.1.11.2) AND spermidine/putrescine ABC transporter permease protein AND Spermidine/putrescine import ABC transporter permease component PotB (TC 3.A.1.11.1) AND Spermidine/putrescine ABC transporter, ATP-binding protein AND Spermidine/putrescine import ABC transporter permease protein PotB (TC 3.A.1.11.1)
H2O [cytosol] + ATP [cytosol] + Spermidine [extracellular] => ADP [cytosol] + Phosphate [cytosol] + H+ [cytosol] + Spermidine [cytosol] (rxn05175; conditional)
  requires: Putrescine transport ATP-binding protein PotA (TC 3.A.1.11.1) AND Spermidine Putrescine ABC transporter permease component PotB (TC 3.A.1.11.1) AND Spermidine Putrescine ABC transporter permease component potC (TC_3.A.1.11.1) AND ABC transporter, periplasmic spermidine putrescine-binding protein PotD (TC 3.A.1.11.1) AND Spermidine/putrescine import ABC transporter permease component PotB (TC 3.A.1.11.1) AND Putrescine transport system permease protein potI (TC 3.A.1.11.2) AND Spermidine/putrescine import ABC transporter permease protein PotC (TC 3.A.1.11.1) AND spermidine/putrescine ABC transporter permease protein AND Spermidine/putrescine import ABC transporter ATP-binding protein PotA (TC 3.A.1.11.1) AND Spermidine/putrescine ABC transporter, ATP-binding protein AND Putrescine transport ATP-binding protein potG (TC 3.A.1.11.2) AND Spermidine/putrescine import ABC transporter substrate-binding protein PotD (TC 3.A.1.11.1) AND Putrescine transport system permease protein potH (TC 3.A.1.11.2) AND Spermidine/putrescine import ABC transporter permease protein PotB (TC 3.A.1.11.1)
H+ [extracellular] + HYXN [extracellular] <=> H+ [cytosol] + HYXN [cytosol] (rxn05201; conditional)
  requires: Guanine/hypoxanthine permease GhxQ OR Guanine/hypoxanthine permease GhxP OR Guanine/hypoxanthine permease PbuO OR Hypoxanthine/guanine permease PbuG OR Guanine-hypoxanthine permease
H2O [cytosol] + ATP [cytosol] + Cu2+ [cytosol] => ADP [cytosol] + Phosphate [cytosol] + Cu2+ [extracellular] + H+ [cytosol] (rxn05528; conditional)
  requires: Copper-translocating P-type ATPase (EC 3.6.3.4)
H2O [cytosol] + ATP [cytosol] + Cu2+ [extracellular] => ADP [cytosol] + Phosphate [cytosol] + Cu2+ [cytosol] + H+ [cytosol] (rxn10481; conditional)
  requires: Copper-translocating P-type ATPase (EC 3.6.3.4) AND Copper ABC transporter, permease component AND Copper ABC transporter, periplasmic substrate-binding component AND Copper ABC transporter, ATP-binding component
H2O [cytosol] + ATP [cytosol] + Fe+2 [extracellular] => ADP [cytosol] + Phosphate [cytosol] + H+ [cytosol] + Fe+2 [cytosol] (rxn05555; conditional)
  requires: Similar to ferrous iron transporter protein B AND Fe2+ ABC transporter, permease protein 2 AND Fe2+ ABC transporter, permease protein 1 AND Iron (II) and Manganese ABC transporter, ATP-binding component AND Fe2+ ABC transporter, substrate binding protein AND Fe2+ ABC transporter, ATP-binding subunit AND Iron (II) and Manganese ABC transporter, inner membrane component AND Ferrous iron transport protein B
H+ [extracellular] + Fumarate [extracellular] <=> H+ [cytosol] + Fumarate [cytosol] (rxn05561; conditional)
  requires: TRAP-type C4-dicarboxylate transport system, periplasmic component OR Anaerobic C4-dicarboxylate transporter DcuB OR C4-dicarboxylate transport protein OR C4-dicarboxylate transporter DcuC (TC 2.A.61.1.1) OR Anaerobic C4-dicarboxylate transporter DcuA OR Na+/H+-dicarboxylate symporter
H+ [extracellular] + BET [extracellular] <=> H+ [cytosol] + BET [cytosol] (rxn05579; conditional)
  requires: Choline-glycine betaine transporter OR Glycine betaine transporter OpuD OR L-Proline/Glycine betaine transporter ProP OR Betaine/carnitine/choline transporter (BCCT) family
H+ [extracellular] + K+ [cytosol] <=> H+ [cytosol] + K+ [extracellular] (rxn05596; conditional)
  requires: putative potassium ion/proton antiporter Kha1 OR Putative K+/H+ antiporter with a probable role in intracellular cation homeostasis
Glycerol-3-phosphate + Myristoyl-ACP => ACP + 1-tetradecanoyl-sn-glycerol 3-phosphate (rxn08547; conditional)
  requires: Glycerol-3-phosphate acyltransferase (EC 2.3.1.15) OR (Acyl-phosphate:glycerol-3-phosphate O-acyltransferase PlsY AND Phosphate:acyl-ACP acyltransferase PlsX)
Glycerol-3-phosphate + Myristoyl-CoA => CoA + 1-tetradecanoyl-sn-glycerol 3-phosphate (rxn10203; conditional)
  requires: Glycerol-3-phosphate acyltransferase (EC 2.3.1.15) OR (Acyl-phosphate:glycerol-3-phosphate O-acyltransferase PlsY AND Phosphate:acyl-ACP acyltransferase PlsX)
2 H+ + Glycerol-3-phosphate + Tetradecenoyl-ACP => ACP + 1-tetradec-7-enoyl-sn-glycerol 3-phosphate (rxn08548; conditional)
  requires: Glycerol-3-phosphate acyltransferase (EC 2.3.1.15) OR (Phosphate:acyl-ACP acyltransferase PlsX AND Acyl-phosphate:glycerol-3-phosphate O-acyltransferase PlsY AND Acyl carrier protein)
2 H+ + Glycerol-3-phosphate + Palmitoyl-ACP => ACP + 1-hexadecanoyl-sn-glycerol 3-phosphate (rxn08549; conditional)
  requires: Phosphate:acyl-ACP acyltransferase PlsX OR Acyl-phosphate:glycerol-3-phosphate O-acyltransferase PlsY OR Glycerol-3-phosphate acyltransferase (EC 2.3.1.15) OR Acyl carrier protein
2 H+ + Glycerol-3-phosphate + Hexadecenoyl-ACP => ACP + 1-hexadec-9-enoyl-sn-glycerol 3-phosphate (rxn08550; conditional)
  requires: Glycerol-3-phosphate acyltransferase (EC 2.3.1.15) OR (Acyl-phosphate:glycerol-3-phosphate O-acyltransferase PlsY AND Phosphate:acyl-ACP acyltransferase PlsX)
H+ + Glycerol-3-phosphate + Octadecanoyl-ACP => ACP + 1-octadecanoyl-sn-glycerol 3-phosphate (rxn08551; conditional)
  requires: Glycerol-3-phosphate acyltransferase (EC 2.3.1.15) OR (Acyl-phosphate:glycerol-3-phosphate O-acyltransferase PlsY AND Phosphate:acyl-ACP acyltransferase PlsX)
Glycerol-3-phosphate + strcoa => CoA + 1-octadecanoyl-sn-glycerol 3-phosphate (rxn10204; conditional)
  requires: Glycerol-3-phosphate acyltransferase (EC 2.3.1.15) OR (Acyl-phosphate:glycerol-3-phosphate O-acyltransferase PlsY AND Phosphate:acyl-ACP acyltransferase PlsX)
2 H+ + Glycerol-3-phosphate + Octadecenoyl-ACP => ACP + 1-octadec-11-enoyl-sn-glycerol 3-phosphate (rxn08552; conditional)
  requires: Glycerol-3-phosphate acyltransferase (EC 2.3.1.15) OR (Acyl-phosphate:glycerol-3-phosphate O-acyltransferase PlsY AND Phosphate:acyl-ACP acyltransferase PlsX)
0.5 O2 [cytosol] + 2.5 H+ [cytosol] + Ubiquinol-8 [cytosol] => H2O [cytosol] + 2.5 H+ [extracellular] + Ubiquinone-8 [cytosol] (rxn10113; conditional)
NADH [cytosol] + 4.5 H+ [cytosol] + Ubiquinone-8 [cytosol] <=> NAD [cytosol] + 3.5 H+ [extracellular] + Ubiquinol-8 [cytosol] (rxn10122; conditional)
  requires: NADH-quinone oxidoreductase subunit 15 (EC 1.6.99.5) AND NADH-quinone oxidoreductase chain F 2 (EC 1.6.99.5) AND NAD(P)H-quinone oxidoreductase chain I (EC 1.6.5.2) AND NADH-ubiquinone oxidoreductase chain M (EC 1.6.5.3) AND NAD(P)H-quinone oxidoreductase chain H (EC 1.6.5.2) AND NADH oxidase (EC 1.6.99.3) AND NAD(P)H-quinone oxidoreductase chain K (EC 1.6.5.2) AND NAD(P)H-quinone oxidoreductase chain 5 (EC 1.6.5.2) AND NADH-ubiquinone oxidoreductase chain H (EC 1.6.5.3) AND NAD(P)H-quinone oxidoreductase subunit 3 (EC 1.6.5.2) AND NADH-ubiquinone oxidoreductase chain K (EC 1.6.5.3) AND NADH ubiquinone oxidoreductase chain A (EC 1.6.5.3) AND NADH-ubiquinone oxidoreductase chain B (EC 1.6.5.3) AND NAD(P)H-quinone oxidoreductase chain J (EC 1.6.5.2) AND NADH-ubiquinone oxidoreductase chain G (EC 1.6.5.3) AND NADH-ubiquinone oxidoreductase chain F (EC 1.6.5.3) AND NADH-ubiquinone oxidoreductase chain I (EC 1.6.5.3) AND NADH-ubiquinone oxidoreductase chain D (EC 1.6.5.3) AND NADH-ubiquinone oxidoreductase chain C (EC 1.6.5.3) AND NADH-ubiquinone oxidoreductase chain E (EC 1.6.5.3) AND NADH-ubiquinone oxidoreductase chain J (EC 1.6.5.3) AND NADH-ubiquinone oxidoreductase chain N (EC 1.6.5.3) AND NADH-ubiquinone oxidoreductase chain L (EC 1.6.5.3)
H+ + Glycerol-3-phosphate + Palmitoyl-CoA => CoA + 1-hexadecanoyl-sn-glycerol 3-phosphate (rxn10202; conditional)
  requires: Glycerol-3-phosphate acyltransferase (EC 2.3.1.15) OR (Acyl-phosphate:glycerol-3-phosphate O-acyltransferase PlsY AND Phosphate:acyl-ACP acyltransferase PlsX)
Glycerol-3-phosphate + fa11coa => CoA + 1-isoheptadecanoyl-sn-glycerol 3-phosphate (rxn10205; conditional)
  requires: Glycerol-3-phosphate acyltransferase (EC 2.3.1.15) OR (Acyl-phosphate:glycerol-3-phosphate O-acyltransferase PlsY AND Phosphate:acyl-ACP acyltransferase PlsX)
Glycerol-3-phosphate + fa12coa => CoA + 1-anteisoheptadecanoyl-sn-glycerol 3-phosphate (rxn10206; conditional)
  requires: Glycerol-3-phosphate acyltransferase (EC 2.3.1.15) OR (Acyl-phosphate:glycerol-3-phosphate O-acyltransferase PlsY AND Phosphate:acyl-ACP acyltransferase PlsX)
Glycerol-3-phosphate + fa1coa => CoA + 1-isotetradecanoyl-sn-glycerol 3-phosphate (rxn10207; conditional)
  requires: Glycerol-3-phosphate acyltransferase (EC 2.3.1.15) OR (Acyl-phosphate:glycerol-3-phosphate O-acyltransferase PlsY AND Phosphate:acyl-ACP acyltransferase PlsX)
Glycerol-3-phosphate + fa3coa => CoA + 1-isopentadecanoyl-sn-glycerol 3-phosphate (rxn10208; conditional)
  requires: Glycerol-3-phosphate acyltransferase (EC 2.3.1.15) OR (Acyl-phosphate:glycerol-3-phosphate O-acyltransferase PlsY AND Phosphate:acyl-ACP acyltransferase PlsX)
Glycerol-3-phosphate + fa4coa => CoA + 1-anteisopentadecanoyl-sn-glycerol 3-phosphate (rxn10209; conditional)
  requires: Glycerol-3-phosphate acyltransferase (EC 2.3.1.15) OR (Acyl-phosphate:glycerol-3-phosphate O-acyltransferase PlsY AND Phosphate:acyl-ACP acyltransferase PlsX)
Glycerol-3-phosphate + fa6coa => CoA + 1-isohexadecanoyl-sn-glycerol 3-phosphate (rxn10210; conditional)
  requires: Glycerol-3-phosphate acyltransferase (EC 2.3.1.15) OR (Acyl-phosphate:glycerol-3-phosphate O-acyltransferase PlsY AND Phosphate:acyl-ACP acyltransferase PlsX)
Cytidine [extracellular] + Na+ [extracellular] <=> Cytidine [cytosol] + Na+ [cytosol] (rxn10857; conditional)
  requires: Probable pyrimidine nucleoside transport protein associated with pseudouridine catabolism
Thymidine [extracellular] + Na+ [extracellular] <=> Thymidine [cytosol] + Na+ [cytosol] (rxn10892; conditional)
  requires: Probable pyrimidine nucleoside transport protein associated with pseudouridine catabolism
Uridine [extracellular] + Na+ [extracellular] <=> Uridine [cytosol] + Na+ [cytosol] (rxn10895; conditional)
  requires: Probable pyrimidine nucleoside transport protein associated with pseudouridine catabolism